Ortholog: sulfate/thiosulfate transport system permease protein
KEGG ortholog K02046
Symbol: cysU

Pathways:
Sulfur metabolism (map00920)
ABC transporters (map02010)

Modules:
Sulfate-sulfur assimilation (M00616)

Functional classification:
KEGG Orthology (KO) > Brite Hierarchies > Protein families: signaling and cellular processes > Transporters
Transporters > ABC transporters, prokaryotic type > Mineral and organic ion transporters > Sulfate/thiosulfate transporter

Genes in model organisms:
Escherichia coli K-12 MG1655: cysU
Mycobacterium tuberculosis H37Rv: cysT
Pseudomonas aeruginosa PAO1: cysT
Synechocystis sp. PCC 6803: cysT

Cross-references:
COG: COG0555
TC: 3.A.1.6.1 3.A.1.6.3 3.A.1.6.7

References:
Sirko A et al. Sulfate and thiosulfate transport in Escherichia coli K-12: nucleotide sequence and expression of the cysTWAM gene cluster. J Bacteriol 172:3351-7 (1990) PMID:2188958
Hryniewicz MM and Kredich NM. The cysP promoter of Salmonella typhimurium: characterization of two binding sites for CysB protein, studies of in vivo transcription initiation, and demonstration of the anti-inducer effects of thiosulfate. J Bacteriol 173:5876-86 (1991) PMID:1909324
Green LS et al. A region of a cyanobacterial genome required for sulfate transport. Proc Natl Acad Sci U S A 86:1949-53 (1989) PMID:2538823
